SynGO synapse annotation of Syt7
GO-CAM causal activity model. Organism: Mus musculus.
Rationale: In this paper, Bacaj et al report on the effect of syt-7 as Ca2+ sensor for slow asynchronous release, which becomes manifest upon deletion of syt-1, whose presence in WT neurons occludes the slower form of Ca2+-induced release. In detail, Bacaj et al generate shRNAs to KD all splice variants of syt-7 in WT and syt-1 KO neurons. In contrast to the missing effect in WT neurons, KD of syt-7 in syt-1 KO neurons suppresses asynchronous release at inhibitory synapses (IPSC) (Fig. 2C and D) induced by single AP or by AP trains. This effect was reversed by WT syt-7, but not by mutant Syt-7 with disrupted Ca2+ binding in both C2 domains (Fig. 3A and B). Moreover, syt-1 KD in syt-7 KO animals suppresses both synchronous and asynchrounous release. In this background, expression of WT but not mutant syt-7 increases asynchrounous release but does not rescue fast NT release (Fig. 3 E and F). In addition to the observations in inhibitory neurons (Fig. 1-5), the authors demonstrate that the effect of syt-7 applies to excitatory synapses (syt-7 KD in syt-1 KO background). Bacaj et al measure separately the effect of syt-7 KD on both AMPAR- and NMDAR-mediated asynchronous EPSC evoked by AP trains (Fig. 6 A-B), since any presynaptic changes influencing glutamate release are expected to affect equally AMPAR- and NMDAR-mediated responses. Importantly, relying on the data published by Wen et al (2010), the authors showed that syt-7 functions as a Ca2+ sensor in a slower mode (than syt-1 mediated asynchronous release) of Ca2+-triggered asynchronous release only when the evoked response is measured in the intervals between APs in a stimulus train (Fig. 7). Therewith, Bacaj et al explain the missing effect of syt-7 on asynchronous release reported in a previous work (Maximov et al, 2008, PNAS, see additional literature).. Experimental description: Materials and Methods (Generation of RNAi vectors) Cultures of hippocampal neurons were produced from WT, Syt1 KO, and Syt7 KO mice as described
Gene products: Syt7

Annotated activities:
1. activity of Syt7 [RNAi, cell-based assay, electrophysiology assay, knockout, over expression analysis, patch-clamp recording: PMID 24267651]
   part of: calcium-dependent activation of synaptic vesicle fusion (occurs in retina) [PMID 24267651]

2. activity of Syt7 [RNAi, cell-based assay, electrophysiology assay, knockout, over expression analysis, patch-clamp recording: PMID 24267651]
   part of: calcium-dependent activation of synaptic vesicle fusion (occurs in glutamatergic synapse (part of hippocampal formation)) [PMID 24267651]

3. activity of Syt7 [RNAi, cell-based assay, electrophysiology assay, knockout, over expression analysis, patch-clamp recording: PMID 24267651]
   part of: calcium-dependent activation of synaptic vesicle fusion (occurs in GABA-ergic synapse (part of hippocampal formation)) [PMID 24267651]